MNXR183336: UDP-alpha-D-glucose:anthocyanidin-3-O-beta-D-sambubioside 5-O-glucosyltransferase

Reaction: UDP (MNXM1102128) + H(+) (MNXM1) + Anthocyanidin 5-O-beta-D-glucoside 3-O-beta-D-sambubioside (MNXM744123) = UDP-alpha-D-glucose (MNXM1364019) + Anthocyanidin 3-O-beta-D-sambubioside (MNXM744122)
Mass and charge balanced.
Compounds:
- UDP (MNXM1102128; chebi:58223), C9H11N2O12P2, charge -3, SMILES O=C1C=CN([C@@H]2O[C@H](COP(=O)([O-])OP(=O)([O-])[O-])[C@@H](O)[C@H]2O)C(=O)N1
- H(+) (MNXM1; mnx:PROTON), H, charge 1, SMILES [H+]
- Anthocyanidin 5-O-beta-D-glucoside 3-O-beta-D-sambubioside (MNXM744123; seedM:cpd31124), C32H36O19*2, charge 0, SMILES [*]C1=CC(C2=C(O[C@@H]3O[C@H](CO)[C@@H](O)[C@H](O)[C@H]3O[C@@H]3OC[C@@H](O)[C@H](O)[C@H]3O)C=C3C(=CC(=O)C=C3O[C@@H]3O[C@H](CO)[C@@H](O)[C@H](O)[C@H]3O)O2)=CC([*])=C1O
- UDP-alpha-D-glucose (MNXM1364019; chebi:58885), C15H22N2O17P2, charge -2, SMILES O=C1C=CN([C@@H]2O[C@H](COP(=O)([O-])OP(=O)([O-])O[C@H]3O[C@H](CO)[C@@H](O)[C@H](O)[C@H]3O)[C@@H](O)[C@H]2O)C(=O)N1
- Anthocyanidin 3-O-beta-D-sambubioside (MNXM744122; seedM:cpd31117), C26H26O14*2, charge 0, SMILES [*]C1=CC(C2=C(O[C@@H]3O[C@H](CO)[C@@H](O)[C@H](O)[C@H]3O[C@@H]3OC[C@@H](O)[C@H](O)[C@H]3O)C=C3C(=O)C=C(O)C=C3O2)=CC([*])=C1O
EC numbers: 2.4.1.295 (anthocyanin 3-O-sambubioside 5-O-glucosyltransferase)

The same reaction in each source database:
- ModelSEED rxn40114 (UDP-alpha-D-glucose:anthocyanidin-3-O-beta-D-sambubioside 5-O-glucosyltransferase): UDP-glucose + Anthocyanidin 3-O-beta-D-sambubioside = UDP + Anthocyanidin 5-O-beta-D-glucoside 3-O-beta-D-sambubioside
